MNXR202368: reaction in the MetaNetX namespace

Reaction: NADH (MNXM10) + H(+) (MNXM1) + NH4(+) (MNXM729302) + cyclohexanone (MNXM835) = cyclohexylamine (MNXM2010) + NAD(+) (MNXM8) + H2O (WATER)
Mass and charge balanced.
Compounds:
- NADH (MNXM10; chebi:57945), C21H27N7O14P2, charge -2, SMILES NC(=O)C1=CN([C@@H]2O[C@H](COP(=O)([O-])OP(=O)([O-])OC[C@H]3O[C@@H](N4C=NC5=C4N=CN=C5N)[C@H](O)[C@@H]3O)[C@@H](O)[C@H]2O)C=CC1
- H(+) (MNXM1; mnx:PROTON), H, charge 1, SMILES [H+]
- NH4(+) (MNXM729302; chebi:28938), H4N, charge 1, SMILES [H][N+]([H])([H])[H]
- cyclohexanone (MNXM835; chebi:17854), C6H10O, charge 0, SMILES O=C1CCCCC1
- cyclohexylamine (MNXM2010; chebi:42939), C6H14N, charge 1, SMILES [NH3+]C1CCCCC1
- NAD(+) (MNXM8; chebi:57540), C21H26N7O14P2, charge -1, SMILES NC(=O)C1=CC=C[N+]([C@@H]2O[C@H](COP(=O)([O-])OP(=O)([O-])OC[C@H]3O[C@@H](N4C=NC5=C4N=CN=C5N)[C@H](O)[C@@H]3O)[C@@H](O)[C@H]2O)=C1
- H2O (WATER; mnx:WATER), H2O, charge 0, SMILES [H]O[H]

The same reaction in each source database:
- Rhea 75927: cyclohexylamine + NAD(+) + H2O = cyclohexanone + NH4(+) + NADH + H(+)
